Compound: 4-Methylaminobutyrate
KEGG compound C15987
Also called: gamma-N-Methylaminobutyrate

## Properties
- Formula: C5H11NO2
- Exact mass: 117.0790
- Mol weight: 117.15

## Reactions
- 2,6-Dihydroxypseudooxynicotine + H2O <=> 2,6-Dihydroxypyridine + 4-Methylaminobutyrate (R07515, EC 3.7.1.19)
- 4-Methylaminobutyrate + Oxygen + H2O <=> Succinate semialdehyde + Methylamine + Hydrogen peroxide (R10101, EC 1.5.3.21)
- 4-Methylaminobutyrate + Oxygen + H2O <=> 4-Aminobutanoate + Formaldehyde + Hydrogen peroxide (R10102, EC 1.5.3.19)

## Pathways
- Nicotinate and nicotinamide metabolism (map00760)
- Metabolic pathways (map01100)
- Microbial metabolism in diverse environments (map01120)

## Modules
- Nicotine degradation, pyridine pathway, nicotine => 2,6-dihydroxypyridine/succinate semialdehyde (M00810)

## Cross-references
- CAS: 1119-48-8
- PubChem: 47205300
- ChEBI: 37755
- J-GLOBAL: J231.911J
